Reaction: D-galactose + Glucocerebroside = LacCer + H2O
Not balanced or not checked.
Compounds:
- D-galactose (MNXM1108176; chebi:4139), C6H12O6, charge 0, SMILES OC[C@H]1OC(O)[C@H](O)[C@@H](O)[C@H]1O
- Glucocerebroside (MNXM728861; seedM:cpd00878), C25H46NO8*, charge 0, SMILES [*]C(=O)N[C@@H](CO[C@@H]1O[C@H](CO)[C@@H](O)[C@H](O)[C@H]1O)[C@H](O)/C=C/CCCCCCCCCCCCC
- LacCer (MNXM732114; seedM:cpd00947), C31H56NO13*, charge 0, SMILES [*]C(=O)N[C@@H](CO[C@@H]1O[C@H](CO)[C@@H](O[C@@H]2O[C@H](CO)[C@H](O)[C@H](O)[C@H]2O)[C@H](O)[C@H]1O)[C@H](O)/C=C/CCCCCCCCCCCCC
- H2O (WATER; mnx:WATER), H2O, charge 0, SMILES [H]O[H]

The same reaction in each source database:
- ModelSEED: H2O + LacCer = Galactose + Glucocerebroside

Names: beta-D-Galactosyl-1,4-beta-D-glucosylceramide galactohydrolase; R03355; beta-galactosidase
EC numbers: 3.2.1.23 (beta-galactosidase)
Source identifiers: ModelSEED rxn11567
MetaNetX MNXR148116
